MNXR199493: reaction in the MetaNetX namespace

Reaction: D-Tagatose 1-phosphate = D-tagatofuranose 1-phosphate + 2 H(+)
Mass and charge balanced.
Compounds:
- D-Tagatose 1-phosphate (MNXM11293; chebi:170862), C6H13O9P, charge 0, SMILES O=C(COP(=O)(O)O)[C@@H](O)[C@@H](O)[C@H](O)CO
- D-tagatofuranose 1-phosphate (MNXM1375199; chebi:184378), C6H11O9P, charge -2, SMILES O=P([O-])([O-])OCC1(O)O[C@H](CO)[C@H](O)[C@@H]1O
- H(+) (MNXM1; mnx:PROTON), H, charge 1, SMILES [H+]

The same reaction in each source database:
- MetaCyc RXN-22722: keto-D-tagatose 1-phosphate <=> D-tagatofuranose 1-phosphate
